exocytosis (GO:0006887) for septum assembly (partial)
Organism: Schizosaccharomyces pombe
Type: Gene Ontology causal activity model
Gene products: ags1, bet3, bet5, bgs1, bgs4, mso1, psy1, rga7, rng10, sec1, sec9, smi1, syb1, tca17, trs120, trs130, trs20, trs23, trs31, trs33, trs65, ync13

Steps, upstream to downstream:
1. protein-macromolecule adaptor activity, enabled by smi1 [mutant phenotype: PMID 34910579]
   occurs in: cell division site [PMID 16823372, PMID 34910579]
   part of: mitotic division septum assembly [PMID 34910579]
   is constitutively upstream of step 12 (bgs1 1,3-beta-D-glucan synthase activity) [mutant phenotype: PMID 34910579]; step 11 (bgs4 1,3-beta-D-glucan synthase activity) [mutant phenotype: PMID 34910579]

2. activity of protein [no data found: GO_REF:0000015]
   part of: regulation of exocytosis [PMID 41144523]
   directly positively regulates (+) step 3 (rng10 protein-macromolecule adaptor activity) [no data found: GO_REF:0000015]; step 4 (rga7 protein-macromolecule adaptor activity) [no data found: GO_REF:0000015]

3. protein-macromolecule adaptor activity, enabled by rng10 [direct assay: PMID 30840879]
   occurs in: cell division site [PMID 27168121, PMID 27385337]
   part of: exocytosis [PMID 41144523]
   is constitutively upstream of step 4 (rga7 protein-macromolecule adaptor activity) [direct assay: PMID 30840879]

4. protein-macromolecule adaptor activity, enabled by rga7 [author statement supported by traceable reference: PMID 41144523]
   occurs in: cleavage furrow [PMID 25977474]
   part of: exocytosis [PMID 41144523]
   is constitutively upstream of step 7 (ync13 protein-macromolecule adaptor activity) [author statement supported by traceable reference: PMID 41144523]; step 5 (TRAPPII protein complex protein-membrane adaptor activity) [author statement supported by traceable reference: PMID 41144523]

5. protein-membrane adaptor activity, enabled by TRAPPII protein complex (made of bet3, bet5, tca17, trs120, trs130, trs20, trs23, trs31, trs33, trs65)
   occurs in: cell division site [GO_REF:0000111]
   part of: exocytosis [GO_REF:0000111]
   is constitutively upstream of step 8 (sec1 activity); step 6 (mso1 activity); step 9 (SNARE complex SNAP receptor activity)

6. activity of mso1 [no data found: GO_REF:0000015]
   occurs in: cell division site [PMID 16823372]
   part of: exocytosis [GO_REF:0000024]
   directly negatively regulates (-) step 9 (SNARE complex SNAP receptor activity) [no data found: GO_REF:0000015]

7. protein-macromolecule adaptor activity, enabled by ync13 [experimental: PMID 41144523]
   occurs in: cell division site [PMID 16823372]
   part of: exocytosis [PMID 41144523]
   directly negatively regulates (-) step 8 (sec1 activity) [experimental: PMID 41144523]
   directly positively regulates (+) step 9 (SNARE complex SNAP receptor activity) [experimental: PMID 41144523]

8. activity of sec1
   occurs in: cell division site [PMID 16823372]
   part of: vesicle fusion (part of exocytosis)
   directly negatively regulates (-) step 9 (SNARE complex SNAP receptor activity)

9. SNAP receptor activity, enabled by SNARE complex (made of psy1, sec9, syb1) [curator inference: GO_REF:0000111]
   occurs in: plasma membrane [PMID 11739793]
   part of: exocytosis [GO_REF:0000024]
   is constitutively upstream of step 12 (bgs1 1,3-beta-D-glucan synthase activity) [curator inference: GO_REF:0000111]; step 11 (bgs4 1,3-beta-D-glucan synthase activity) [curator inference: GO_REF:0000111]; step 10 (ags1 alpha-1,3-glucan synthase activity) [curator inference: GO_REF:0000111]

10. alpha-1,3-glucan synthase activity, enabled by ags1 [mutant phenotype: PMID 22891259]
   occurs in: division septum [PMID 22891259]
   part of: primary cell septum biogenesis [PMID 22891259]

11. 1,3-beta-D-glucan synthase activity, enabled by bgs4 [author statement supported by traceable reference: PMID 34959732]
   occurs in: primary cell septum [PMID 24165938]
   part of: secondary cell septum biogenesis [PMID 24165938]

12. 1,3-beta-D-glucan synthase activity, enabled by bgs1 [mutant phenotype: PMID 12356913]
   occurs in: cell division site [PMID 16421926, PMID 22891259, PMID 26702831, PMID 27082518, PMID 27974503]
   part of: primary cell septum biogenesis [PMID 12356913]